# 2,3-Diphenyl-1-indanone
KEGG compound C14657
Also called: 2,3-Diphenyl-1H-inden-1-one; 2,3-Diphenylindone

Properties:
Formula: C21H14O
Exact mass: 282.1045
Mol weight: 282.3353

Cross-references:
CAS: 1801-42-9
PubChem: 17395657
ChEBI: 34231
NIKKAJI: J109.811J
